Reaction: beta-D-ribosylnicotinate + phosphate = alpha-D-ribose 1-phosphate + H(+) + nicotinate
Mass and charge balanced.
Compounds:
- beta-D-ribosylnicotinate (MNXM1102169; chebi:58527), C11H13NO6, charge 0, SMILES O=C([O-])C1=CC=C[N+]([C@@H]2O[C@H](CO)[C@@H](O)[C@H]2O)=C1
- phosphate (MNXM9; chebi:43474), HO4P, charge -2, SMILES [H]OP(=O)([O-])[O-]
- alpha-D-ribose 1-phosphate (MNXM1103205; chebi:57720), C5H9O8P, charge -2, SMILES O=P([O-])([O-])O[C@H]1O[C@H](CO)[C@@H](O)[C@H]1O
- H(+) (MNXM1; mnx:PROTON), H, charge 1, SMILES [H+]
- nicotinate (MNXM274; chebi:32544), C6H4NO2, charge -1, SMILES O=C([O-])C1=CN=CC=C1

The same reaction in each source database:
- BiGG: Phosphate + Nicotinate D-ribonucleoside = H+ + Nicotinate + Alpha-D-Ribose 1-phosphate
- BiGG: Nicotinate + Alpha-D-Ribose 1-phosphate = Phosphate + Nicotinate D-ribonucleoside
- KEGG: Nicotinate D-ribonucleoside + Orthophosphate <=> Nicotinate + alpha-D-Ribose 1-phosphate + H+
- ModelSEED: Phosphate + Nicotinate D-ribonucleoside = H+ + Niacin + Ribose 1-phosphate
- VMH: h + Nicotinate + alpha-D-Ribose 1-phosphate => hydrogenphosphate + Nicotinate D-ribonucleoside
- VMH: h + alpha-D-Ribose 1-phosphate + Nicotinate => hydrogenphosphate + Nicotinate D-ribonucleoside

Names: Nucleotide phosphatase; nicotinate D-ribonucleoside:orthophosphate ribosyltransferase; Nicotinate D-ribonucleoside:orthophosphate ribosyltransferase; R02295; purine-nucleoside phosphorylase
EC numbers: 2.4.2.1 (purine-nucleoside phosphorylase)
Source identifiers: BiGG NP1, BiGG NP1_1, KEGG R02295, ModelSEED rxn01647, VMH NP1, VMH NP1_r
MetaNetX MNXR188521
